Tryptophan metabolism in Plasmodium vivax Sal-1
Subsystem of iAM_Pv461, a genome-scale metabolic model of Plasmodium vivax Sal-1. It holds 1 reaction and 1 gene.
The model file names no subsystems; reactions are grouped by the subsystem or pathway that their identifiers have in BiGG, VMH, KEGG or MetaCyc, so a group may be only a fragment of its pathway.

- 2-Oxoglutarate + L-Tryptophan <-> L-Glutamate + Indolepyruvate in the cytosol. Tryptophan transaminase (EC 2.6.1.27), encoded by PVX_003655.